Transferred to 1.14.14.148
EC 1.14.13.115
Class: Oxidoreductases > Acting on paired donors, with incorporation or reduction of molecular oxygen > With NADH or NADPH as one donor, and incorporation of one atom of oxygen into the other donor

Reactions in KEGG
* (+)-Columbianetin + [Reduced NADPH---hemoprotein reductase] + Oxygen <=> Angelicin + [Oxidized NADPH---hemoprotein reductase] + Acetone + 2 H2O (R09002)

Comment
* Transferred entry: angelicin synthase. Now EC 1.14.14.148, angelicin synthase

History
* EC 1.14.13.115 created 2010, deleted 2018
